Organism: Escherichia coli K-12 MG1655
Source: RegulonDB 14.5
Location: 3330582-3333451, reverse strand
Promoter sequences: the transcription start is the capital letter

Genes in order:
1. rplU (b3186): 50S ribosomal subunit protein L21
2. rpmA (b3185): 50S ribosomal subunit protein L27
3. yhbE (b3184): putative transporter YhbE
4. obgE (b3183): GTPase ObgE

Transcription units:
- rplU, rpmA, yhbE, obgE, from promoter rplUp (sigma70), start -65 from rplU, sequence ttcttcgtgtattgactgtagcacttgtcaaaggcgtgcgttttgcgtaatattcgcgccCtattgtgaatatttatagcg; activated by MlrA; repressed by DksA-ppGpp. Strong evidence, PMID 27137500, 34475859.
- rplU, rpmA, from promoter rplUp (sigma70), start -65 from rplU, sequence ttcttcgtgtattgactgtagcacttgtcaaaggcgtgcgttttgcgtaatattcgcgccCtattgtgaatatttatagcg; activated by MlrA; repressed by DksA-ppGpp. Unrated evidence, PMID 378941.

Operon: rplU-rpmA-yhbE-obgE
